# ING5 complex (ING5, JADE2, KAT7, MEAF6)

Organism: Homo sapiens
Source: CORUM
Cell line: HeLa S3 cells
Purification: mass spectrometry studies of complexes
Reference: PMID 16387653

Members of the ING family of tumor suppressors regulatecell cycle progression, apoptosis, and DNA repair. HBO1-ING5 association is independent of MOZ/MORF and is responsible for the H4-specific HAT activity in purified ING5.

Subunits (4):
- ING5 (inhibitor of growth family member 5): Inhibitor of growth protein 5
- JADE2 (jade family PHD finger 2): E3 ubiquitin-protein ligase Jade-2
- KAT7 (lysine acetyltransferase 7): Histone acetyltransferase KAT7
- MEAF6 (MYST/Esa1 associated factor 6): Chromatin modification-related protein MEAF6

Synonyms: ING5 complex (ING5, PHF15, HBO1, C1orf149)
Functions: mitotic cell cycle; apoptotic process; regulation of cell cycle
